Organism: Escherichia coli (strain K12 / DH10B)

Sub-pathway: D-glucose from alpha,alpha-trehalose
Step 1 of 1: Cytoplasmic trehalase, gene treF (ECDH10B_3696), UniProt B1X7X4, EC 3.2.1.28
  alpha,alpha-trehalose + H2O = alpha-D-glucose + beta-D-glucose [RHEA:32675]
  Location: Cytoplasm
  Evidence for the pathway: by sequence model

Pathway: trehalose degradation (glycan degradation) in Escherichia coli (strain K12 / DH10B).
